Combinatorial F box protein directed pathway controls TRAF adaptor stability to regulate inflammation
A combinatorial F box protein directed pathway controls TRAF adaptor stability to regulate inflammation. Bill B. Chen, et al. Nat Immunol. 2013 May;14(5):470-479. PMC3631463, F8

Microbial infection or stimuli can robustly activate a variety of cell surface receptors linked to TRAF proteins that serve as critical intermediary signaling proteins to mediate cytokine synthesis and release. The F box protein Fbxl2 serves as a sentinel inhibitor of TRAFs by mediating their polyubiquitination (red circles) and proteasomal degradation in cells. Fbxl2 specifically targets at a conserved tryptophan domain within all TRAF 1-6. During microbial infection, another F box protein, Fbxo3, targets Fbxl2 for its ubiquitination and degradation at K201; this process is facilitated by glycogen synthase kinase (GSK3β) phosphorylation (green circle) of Fbxl2 at T404. WT Fbxo3 in this pathway potently activates cytokine driven inflammation, whereas a naturally occurring Fbxo3V221I polymorphism is hypofunctional. A small molecule Fbxo3 inhibitor, BC-1215, reduces inflammation by antagonizing actions of Fbxo3 on TRAF–cytokine signaling.

Possible Homo sapiens genes, matched automatically to the figure's text: TLR4, TLR1, MYD88, FBXL2, FBXO3, TRAF2, TRAF6
